# Lymphoid
Organism: Homo sapiens
Source: UniProt tissue, tissue

Members (8):
- CD82, CMPK2, CX3CR1, LAPTM5, MNX1, SEPTIN1, SLC7A5P1, SLC7A5P2